Dehydroacyl-CoA (cpd11707) in ModelSEED biochemistry

formula C24H33N7O17P3RS, charge -4, mass 818.0; SMILES */C=C/C(=O)SCCNC(=O)CCNC(=O)[C@H](O)C(C)(C)COP(=O)([O-])OP(=O)([O-])OC[C@H]1O[C@@H](n2cnc3c(N)ncnc32)[C@H](O)[C@@H]1OP(=O)([O-])[O-]

Synonyms: 2,3-Dehydroacyl-CoA; Short-chain trans-2,3-dehydroacyl-CoA; a long-chain (2E)-enoyl-CoA; a medium-chain (2E)-enoyl-CoA; a medium-chain trans-(2E)-enoyl-CoA; a short-chain (2E)-enoyl-CoA; a very-long-chain (2E)-enoyl-CoA

KEGG C00605, C20676; ChEBI 83726, 83727, 83728

Formed in:
- NADP + Acyl-CoA <=> NADPH + H+ + Dehydroacyl-CoA (rxn05826, EC 1.3.1.8)
- A + Acyl-CoA <=> AH2 + Dehydroacyl-CoA (rxn05832, EC 1.3.99.13, 1.3.99.3)
- Acyl-CoA + Electron-transferring flavoprotein <=> Dehydroacyl-CoA + Reduced electron-transferring flavoprotein (rxn39265, EC 1.3.8.8)
- Electron-transferring flavoprotein + Short-chain acyl-CoA <=> Dehydroacyl-CoA + Reduced electron-transferring flavoprotein (rxn39284)
- NADP + Short-chain acyl-CoA <=> NADPH + H+ + Dehydroacyl-CoA (rxn48911)
- H+ + Short-chain acyl-CoA + oxidized [electron-transfer flavoprotein] <=> Dehydroacyl-CoA + Reduced electron-transferring flavoprotein (rxn48912)
- (R)-3-Hydroxyacyl-CoA <=> H2O + Dehydroacyl-CoA (rxn52158)
- (S)-3-Hydroxyacyl-CoA <=> H2O + Dehydroacyl-CoA (rxn53345)
Consumed in:
- Glycerol-3-phosphate + Dehydroacyl-CoA <=> CoA + 1-Acyl-sn-glycerol 3-phosphate (rxn06191, EC 2.3.1.15)
- 1,2-Diacyl-sn-glycerol + Dehydroacyl-CoA <=> CoA + Triglyceride (rxn06223, EC 2.3.1.20)
- 1-Acyl-sn-glycerol 3-phosphate + Dehydroacyl-CoA <=> CoA + 1,2-diacyl-sn-glycerol 3-phosphate (rxn06235, EC 2.3.1.51)
- Glyceride + Dehydroacyl-CoA <=> CoA + 1,2-Diacyl-sn-glycerol (rxn06475, EC 2.3.1.22)
- 2-Glyceride + Dehydroacyl-CoA <=> CoA + 1,2-Diacyl-sn-glycerol (rxn06502, EC 2.3.1.22)
- Dehydroacyl-CoA + 1,2-Diacyl-sn-glycerol <=> CoA + Triglyceride (rxn39358)
- Glyceride + Dehydroacyl-CoA <=> CoA + 1,2-Diacyl-sn-glycerol (rxn39419)
- 2-Glyceride + Dehydroacyl-CoA <=> CoA + 1,2-Diacyl-sn-glycerol (rxn39427)